Relations of Homo sapiens PSMA3-AS1 in Comparative Toxicogenomics Database, through Pathway Commons
This database curates links between chemicals and genes. Its gene-to-gene pairs are inferred by rule, often only because both genes are linked to the same chemical, so the cited papers may not show a direct effect.

PSMA3-AS1 has its expression controlled by NOG [PMID 27188386]; TP53 [PMID 19946333].
PSMA3-AS1 is affected by aristolochic acid A [PMID 33212167]; butanal [PMID 26079696]; cadmium atom [PMID 35301059]; dicrotophos [PMID 28302478]; dorsomorphin [PMID 27188386]; methylmercury chloride [PMID 27188386, 28001369]; methylparaben [PMID 31745603]; mono(2-ethyl-5-oxohexyl) phthalate [PMID 34478338]; pentanal [PMID 26079696]; valproic acid [PMID 25979313, 26272509, 27188386, 29154799].